# Dihydrolipoamide
KEGG compound C00579
Also called: Dihydrothioctamide

Properties
  Formula: C8H17NOS2
  Exact mass: 207.0752
  Mol weight: 207.36

Reactions
  Dihydrolipoamide + NAD+ <=> Lipoamide + NADH + H+ (R01698, EC 1.8.1.4)

Classification
  Lipids > FA  Fatty acyls > FA08 Fatty amides > FA0801 Primary amides

Cross-references
  CAS: 3884-47-7
  PubChem: 3858
  ChEBI: 17694
  LIPIDMAPS: LMFA08010019
  J-GLOBAL: J704.623E
